A compound

Reactions:
- this compound + H2O <=> 7-Methylguanosine 5'-phosphate + Oligonucleotide 5'-diphosphate (R04368, EC 3.6.1.59)

Name of this compound: 7-Methylguanosine 5'-triphospho-5'-oligonucleotide
KEGG compound C04696
Also called: m7GpppX
